iYali: Transport, ER membrane to cell envelope
Organism: Yarrowia lipolytica
7 reactions.

1. 1-phosphatidyl-1D-myo-inositol transport, ER membrane-cell envelope
   1-phosphatidyl-1D-myo-inositol [endoplasmic reticulum membrane] <=> 1-phosphatidyl-1D-myo-inositol [cell envelope]
   Note: Collapsed lipid metabolism

2. phosphatidylcholine transport, ER membrane-cell envelope
   phosphatidylcholine [endoplasmic reticulum membrane] <=> phosphatidylcholine [cell envelope]
   Note: Collapsed lipid metabolism

3. phosphatidylethanolamine transport, ER membrane-cell envelope
   phosphatidylethanolamine [endoplasmic reticulum membrane] <=> phosphatidylethanolamine [cell envelope]
   Note: Collapsed lipid metabolism

4. phosphatidyl-L-serine transport, ER membrane-cell envelope
   phosphatidyl-L-serine [endoplasmic reticulum membrane] <=> phosphatidyl-L-serine [cell envelope]
   Note: Collapsed lipid metabolism

5. phosphatidate transport, cell envelope-ER membrane
   phosphatidate [cell envelope] <=> phosphatidate [endoplasmic reticulum membrane]
   Note: Collapsed lipid metabolism

6. 1-phosphatidyl-1D-myo-inositol 4-phosphate transport, cell envelope-ER membrane
   1-phosphatidyl-1D-myo-inositol 4-phosphate [cell envelope] <=> 1-phosphatidyl-1D-myo-inositol 4-phosphate [endoplasmic reticulum membrane]
   Note: Collapsed lipid metabolism

7. 1-phosphatidyl-1D-myo-inositol 4,5-bisphosphate transport, cell envelope-ER membrane
   1-phosphatidyl-1D-myo-inositol 4,5-bisphosphate [cell envelope] <=> 1-phosphatidyl-1D-myo-inositol 4,5-bisphosphate [endoplasmic reticulum membrane]
   Note: Collapsed lipid metabolism